MNXR158078: (3R)-3-Hydroxybutanoyl-[acyl-carrier protein]:NADP+ oxidoreductase

Reaction: 3R 3 Hydroxybutanoyl acyl carrier protein + NADP(+) = acetoacetyl-[acp] + NADPH
Not balanced or not checked.

The same reaction in each source database:
- BiGG HBUR1m ((3R)-3-Hydroxybutanoyl-[acyl-carrier protein]:NADP+ oxidoreductase): Nicotinamide adenine dinucleotide phosphate + 3R  3 Hydroxybutanoyl acyl carrier protein C4H7O2X = H+ + Nicotinamide adenine dinucleotide phosphate - reduced + Acetoacetyl-ACP
